superpathway of nicotine biosynthesis

Organisms with evidence: Nicotiana attenuata, Nicotiana tabacum
Source: PlantCyc 17.0

Reaction steps:
[nicotine biosynthesis]
1. L-aspartate + dioxygen => H+ + 2-iminosuccinate + hydrogen peroxide (EC 1.4.3.16; L-ASPARTATE-OXID-RXN)
   enzyme: L-aspartate oxidase [Gossypium hirsutum], gene not recorded; inhibited by NAD+; evidence: PMID 6338879. Note: L-aspartate oxidase was partially purified from callus tissues of Gossypium hirsutum. The enzyme expressed high specificity towards L-aspartate and did not accept L-glutamate, D-aspartate or D- or L-alanine.
   enzyme: L-aspartate oxidase [Chlamydomonas reinhardtii], encoded by Cre12.g528450
   enzyme: L-aspartate oxidase [Arabidopsis thaliana], encoded by AT5G14760; evidence: PMID 16698895, 14977569. Note: The cDNA encoding L-aspartate oxidase (AO) has been identified in Arabidopsis thaliana using a genomic approach. The molecular function of the oxidative convertion of L-aspartate to iminoaspartete (synonym α-iminosuccinate) and hydrogen peroxide differs from EC 1.4.3.16 by not expressing deaminating activity, i.e. NH3 release. The enzyme activity was confirmed through functional complementation of L-aspartate oxidase deficient E. coli mutants (nadB-). Disruption of AO causes embryo-lethal phenotypes of Arabidopsis thaliana. The transformation of heterozygous plants with a constitutively expressed wild-type AO vector complemented the embryo-lethal phenotype of the homozygous allele.
2. 2-iminosuccinate + glycerone phosphate => quinolinate + 2 H2O + phosphate (EC 2.5.1.72; QUINOLINATE-SYNTHA-RXN)
   enzyme: quinolinate synthetase [Chlamydomonas reinhardtii], encoded by Cre06.g251450
   enzyme: quinolinate synthase [Arabidopsis thaliana], encoded by AT5G50210; evidence: PMID 16698895, 14977569. Note: The cDNA encoding quinolinate synthase (QS) has been identified in Arabidopsis thaliana using a genomic approach. The enzyme catalyzes the formation of quinolinate from iminoaspartate. The enzyme activity was confirmed through functional complementation of quinolinate synthase deficient E. coli mutants (nadA-). Disruption of QS causes embryo-lethal phenotypes of Arabidopsis thaliana. The transformation of heterozygous plants with a constitutively expressed wild-type QS vector complemented the embryo-lethal phenotype of the homozygous allele.
3. 5-phospho-α-D-ribose 1-pyrophosphate + quinolinate + 2 H+ => β-nicotinate D-ribonucleotide + pyrophosphate + CO2 (EC 2.4.2.19; QUINOPRIBOTRANS-RXN)
   enzyme: quinolinate phosphoribosyltransferase (decarboxylating) [Chlamydomonas reinhardtii], encoded by Cre02.g141200
   enzyme: quinolinate phosphoribosyltransferase [Arabidopsis thaliana], encoded by AT2G01350; evidence: PMID 16698895, 14977569. Note: The cDNA encoding quinolinate phosphoribosyltransferase (QPT) has been isolated in Arabidopsis thaliana using a genomic approach. The enzyme catalyzes the formation of nicotinate mononucleotide (NaMN) from iminoaspartate. Disruption of QPT causes embryo-lethal phenotypes of Arabidopsis thaliana. The transformation of heterozygous plants with a constitutively expressed wild-type QPT vector complemented the embryo-lethal phenotype of the homozygous allele.
   enzyme: quinolinate phosphoribosyltransferase (decarboxylating) [Nicotiana rustica], encoded by pRQPT1; evidence: PMID 11198422. Note: The cDNA encoding quinolinate phosphoribosyltransferase (QPRtase) has been isolated from seeds of Nicotiana rustica and its molecular function confirmed by functional complementation of QPRTase-deficient (nadC-) E. coli mutants. The enzyme catalyzes the transfer of phosphoribosylpyrophosphate (PRPP) to quinolinate forming the nicotinate mononucleotide under release of CO2 and pyrophosphate. The protein is almost identical to the QPRTase isolated from Nicotianum tabacum differing from each other at only seven amino acid residues.
   enzyme: quinolinate phosphoribosyltransferase (decarboxylating) [Nicotiana tabacum], encoded by pTQPT1; evidence: PMID 11198422. Note: The cDNA encoding quinolinate phosphoribosyltransferase (QPRtase) has been isolated from seeds of Nicotiana tabacum and its molecular function confirmed by functional complementation of QPRTase-deficient (nadC-) E. coli mutants. The enzyme catalyzes the transfer of phosphoribosylpyrophosphate (PRPP) to quinolinate forming the nicotinate mononucleotide under release of CO2 and pyrophosphate. QPRtase is mostly expressed in roots of Nicotiana tabacum and appears to be up-regulated upon wounding.
   enzyme: quinolinate phosphoribosyltransferase (decarboxylating) [Ricinus communis], gene not recorded; activated by Mg2+; inhibited by picolinate; evidence: PMID 4422841. Note: Quinolinate phosphoribosyltransferase (QPRtase) has been purified from cotyledons of etiolated castor bean (Ricinus communis) seedlings. The enzyme catalyzes the transfer of phosphoribosylpyrophosphate (PRPP) to quinolinate forming the nicotinate mononucleotide under release of CO2 and pyrophosphate. Inhibition experiments with substrate analogues underlined the importance of the 2- and 3-carboxyl group on the pyridine ring for substrate binding. Kinetic studies pointed to the existence of a ternary complex formed by the enzyme and the two substrates PRPP and quinolate.
4. β-nicotinate D-ribonucleotide + H2O => D-ribofuranose 5-phosphate + nicotinate + H+ (EC 3.2.2; RXN-8444)
   enzyme: NaMN nucleosidase [Nicotiana tabacum], gene not recorded. Note: The enzyme activity of NaMN nucleosidase (synonym NaMN glycohydrolase - NaMN-Ghase) has been detected in roots and induced callus cultures of Nicotiana tabacum. The partially purified NaMN-Ghase from tobacco catalyzed the formation of nicotinate through hydrolysis of nicotinate mononucleotide (NaMN) with a considerable lower affinity than its counterpart in the pathway NMN nucleosidase (synonym NMN glycohydrolase). Although proposed that there may be only one nucleosidase present in the pathway accepting both substrates with different affinity experimental evidence rather points to the existence of two, independent enzymes. The observed high Km for the NaMN nucleosidase was discussed as a measure to prevent the complete depletion of the NaMN pool.
5. H+ + nicotinate + NADPH => 3,6-dihydronicotinate + NADP+ (RXN-13057)
   no enzyme is linked to this step in the database
6. 3,6-dihydronicotinate + H+ => 1,2-dihydropyrimidine + CO2 (RXN-13058)
   no enzyme is linked to this step in the database
7. 1,2-dihydropyrimidine + 1-methylpyrrolinium => 3,6-dihydronicotine + H+ (RXN-13059)
   no enzyme is linked to this step in the database
8. 3,6-dihydronicotine + NADP+ => (S)-nicotine + NADPH + H+ (EC 1.1.1; RXN-13060)
   no enzyme is linked to this step in the database
9. (S)-nicotine + a reduced [NADPH-hemoprotein reductase] + dioxygen => (S)-nornicotine + an oxidized [NADPH-hemoprotein reductase] + H2O + formaldehyde (EC 1.14.14; RXN-8248)
   enzyme: nicotine demethylase [Nicotiana tabacum], encoded by CYP82E4v1; evidence: PMID 16192354. Note: Demethylation of nicotine forms nornicotine. Nornicotine formation in tobacco is undesired because it serves as a precursor of the carcinogen N'-nitrosonornicotine during the curing and process of tobacco. A nicotine N-demethylase, CYP82E4v1, was first identified from microarray analysis of nicotine converter lines versus non-converter lines. The involvement of this enzyme in converting nicotine to nornicotine was subsequently supported by transgenic expression of the gene in tobacco. The enzymatic activity of the protein was finally demonstrated by heterologously expressing the cDNA in yeast followed by enzyme assay.
[1-methylpyrrolinium biosynthesis]
10. S-adenosyl-L-methionine + putrescine => H+ + S-adenosyl-L-homocysteine + N-methylputrescine (EC 2.1.1.53; PUTRESCINE-N-METHYLTRANSFERASE-RXN)
   enzyme: putrescine N-methyltransferase [Hyoscyamus albus], encoded by PMT; inhibited by Mn2+, Cu2+, Zn2+, n-butylamine (competitive), cyclohexylamine (competitive), S-adenosyl-L-homocysteine (noncompetitive), S-adenosyl-L-homocysteine (competitive); evidence: PMID 16653064. Note: Putrescine methyltransferase (PMT) is the first committed enzyme specific to alkaloid biosynthesis. It diverts the metabolism of putrescine from polyamine synthesis to alkaloid synthesis. In this study, PMT activity was detected in the genera of Hyoscyamus, Datura, Duboisia, Atropa, Physochlaina, and Physalis. PMT activity was only detected in roots. In all species mentioned above, branch roots showed higher activity than main roots. A rough correlation of PMT activity and alkaloid content was also found. The enzyme was partially purified from Hyoscyamus albus. Unlike some methyltransferases that require Mg2+ for maximum activity, no such requirement was found for the H. albus PMT. EDTA was not found inhibitory, either. S-adenosyl-homocysteine is a competitive inhibitor with respect to SAM, and a noncompetitive inhibitor with respect to putrescine.
   enzyme: putrescine N-methyltransferase [Nicotiana tabacum], gene not recorded; inhibited by p-chloromercuribenzoate, Ag+. Note: A tobacco Putrescine methyltransferase (PMT) was partially purified. The enzyme is highly specific for putrescine, and is exclusively present in the roots.
   enzyme: putrescine N-methyltransferase [Solanum tuberosum], encoded by PMT1; inhibited by n-butylamine, cadaverine; evidence: PMID 16088399. Note: Potato contains neither nicotine nor the tropane alkaloid scopolamine. It however contains the nortropane alkaloids calystegines, particularly in tubers and tuber sprouts. Calystegines are glycosidase inhibitors. There are two Putrescine methyltransferase (PMT) genes in potato. The PMT1 cDNA was shown encode an active PMT, whereas the PMT2 cDNA was not. Heterologous expression of the PMT1 cDNA in E. coli indicated that PMT1 is highly specific for putrescine. No other amines were accepted as substrates. The PMT1 gene transcripts were only detected in sprouting tuber eyes.
   enzyme: putrescine N-methyltransferase [Nicotiana tabacum], encoded by PMT; evidence: PMID 8038607. Note: A cDNA of Putrescine methyltransferase (PMT) has been cloned from tobacco. The gene expression of the tobacco PMT is down regulated by auxin.
11. N-methylputrescine + H2O + dioxygen => N-methylaminobutanal + ammonium + hydrogen peroxide (EC 1.4.3.22; RXN-8244)
   enzyme: N-methylputrescine oxidase [Hyoscyamus niger], gene not recorded; inhibited by Hg2+, Cu2+, potassium cyanide
   enzyme: N-methylputrescine oxidase [Nicotiana tabacum], encoded by MPO1; evidence: PMID 15604745, 17174363. Note: The tobacco diamine oxidase (DAO) preferentially oxidizes N-methylputrescine over putrescine and is frequently referred to as methylputrescine oxidase (MPO). A previous report on the purification of the tobacco MPO was later proven un-specific. The purified protein was shown to be an S-adenosylhomocysteine hydrolase, which associates/interacts with MPO. A cDNA of tobacco MPO was isolated using a sequence homology-based approach. The recombinant protein, expressed in E. coli, utilizes N-methylputrescine 10 times more efficient than putrescine.
12. N-methylaminobutanal => 1-methylpyrrolinium + H2O (RXN-8246; spontaneous)

Genes (12): Cre12.g528450, AT5G14760, Cre06.g251450, AT5G50210, Cre02.g141200, AT2G01350, pRQPT1, pTQPT1, CYP82E4v1, PMT, PMT1, MPO1

Identifier: PWY-7342
Pathway class: Pyrrolidine, Piperidine and Pyridine Alkaloid Biosynthesis
Sub-pathways: nicotine biosynthesis; 1-methylpyrrolinium biosynthesis
Expected taxonomic range: Solanaceae
References: PMID 15604745, 16192354, 18567891, 15734728

Summary:
Nicotine is the principal alkaloid in the leaves of commercially used tobacco (Nicotiana tabacum and Nicotiana rustica), where it functions as a defense compound. In the plant tissue nicotine is mostly present in the (S)-nicotine isomeric form, although tobacco smoke contains up to 10% of (R)-nicotine, probably due to racemization during combustion (in [PMID 15734728]). Nicotine is composed of a pyridine ring joined with an N-methylpyrrolidine ring. The pyridine ring is derived from an intermediate in NAD biosynthesis, most likely nicotinate. The pyrrolidine ring is derived from N-methyl-Δ1-pyrrolinium cation, a common intermediate for the tropane alkaloids that is derived from putrescine. Somewhat surprisingly, the condensation of the two rings to form nicotine is largely uncharacterized at this time. A pathway has been proposed based on several observations, for example, that a hydrogen is lost from C-6 of nicotinate when it is incorporated into nicotine, while all the other hydrogens remain intact. However, the individual steps in the pathway have not been characterized, and no enzymes have been purified. A generic "nicotine synthase" activity was detected in a crude enzyme preparation from Nicotiana tabacum supplemented with nicotinate and N-methyl-delta1-pyrrolinium chloride. Once formed, nicotine may be demethylated to nornicotine by a cytochrome P450 monooxygenase. Nornicotine formation in tobacco is undesired because it serves as a precursor of the carcinogen N'-nitrosonornicotine during the curing and processing of tobacco [PMID 16192354].
